L-tryptophan degradation via kynurenine pathway in Bradyrhizobium sp. (strain BTAi1 / ATCC BAA-1182)

Class: Amino-acid degradation

Sub-pathway: L-kynurenine from L-tryptophan
Step 1 of 2: Tryptophan 2,3-dioxygenase, gene kynA (BBta_6511), UniProt A5EQH6, EC 1.13.11.11
  L-tryptophan + O2 = N-formyl-L-kynurenine [RHEA:24536]
  Cofactors: heme
  Function: Heme-dependent dioxygenase that catalyzes the oxidative cleavage of the L-tryptophan (L-Trp) pyrrole ring and converts L-tryptophan to N-formyl-L-kynurenine. Catalyzes the oxidative cleavage of the indole moiety.
  Evidence for the pathway: by sequence model
